Inhibitors targeting the PI3K/Akt pathway, clinically approved for cancer treatment
PIK3CA Mutations: Are They a Relevant Target in Adult Diffuse Gliomas?. Ana Tomás, et al. Int J Mol Sci. 2025 Jun;26(11). PMC12154018, F3

Inhibitors targeting the PI3K/Akt pathway, clinically approved for cancer treatment. PI3K, Akt, or mTOR inhibitors aim to reduce cell proliferation, growth, and biosynthesis, and are indicated by the red blunt-end arrows. Temsirolimus (approved in 2007 by the FDA) and everolimus (2009) bind to FKBP12, inhibiting mTORC1, and are used mainly in advanced renal and breast cancers. Capivasertib, an Akt inhibitor, was approved in 2023 for use in the treatment of HR-positive, HER2-negative breast cancer. Five PI3K inhibitors have been approved for clinical use. Idelalisib (2014), umbralisib (2021), and duvelisib (2018) target p110δ or p110 γ/δ PI3K catalytic subunits, while copanlisib (2017) is a pan-PI3K inhibitor with predominant activity against p110α and p110δ. These inhibitors were approved for use in hematological cancers but faced safety-related withdrawals or restrictions: umbralisib and copanlisib were withdrawn from the market in 2022 and 2023, respectively, while idelalisib and duvelisib had specific approvals revoked and their use has been restricted (*). In contrast, the selective p110α inhibitors alpelisib and inavolisib were approved in 2019 and 2024, respectively, for the treatment of advanced HR-positive, PIK3CA-mutant breast cancer, alpelisib in combination with fulvestrant and inavolisib in combination with palbociclib and fulvestrant. FDA, U.S. Food and Drug Administration; FKBP12, FK506 binding protein-12; GPCR, G protein-coupled receptor; RTK, receptor tyrosine kinase

Text mining of the figure suggests these Homo sapiens genes: PTEN, PDK1, TSC2, TSC1, EIF4E
